RHEA:57660: premnaspirodiene oxygenase

Enzyme classification: EC 1.14.14.151, premnaspirodiene oxygenase
Equation: (+)-valencene + 2 reduced [NADPH--hemoprotein reductase] + 2 O2 = (+)-nootkatone + 2 oxidized [NADPH--hemoprotein reductase] + 3 H2O + 2 H(+)
Left side:
- (+)-valencene: CHEBI:61700; formula C15H24, charge 0; SMILES C=C(C)[C@@H]1CCC2=CCC[C@@H](C)[C@]2(C)C1
- 2 x reduced [NADPH--hemoprotein reductase]: GENERIC:11964; reactive part FMNH2 (CHEBI:57618)
- 2 x O2 [dioxygen]: CHEBI:15379; formula O2, charge 0; SMILES O=O
Right side:
- (+)-nootkatone: CHEBI:81377; formula C15H22O, charge 0; SMILES C=C(C)[C@@H]1CCC2=CC(=O)C[C@@H](C)[C@]2(C)C1
- 2 x oxidized [NADPH--hemoprotein reductase]: GENERIC:11965; reactive part FMN (CHEBI:58210)
- 2 x H(+) [hydron]: CHEBI:15378; formula H, charge 1; SMILES [H+]
- 3 x H2O [water]: CHEBI:15377; formula H2O, charge 0; SMILES O
Reaction SMILES (left to right): C=C(C)[C@@H]1CCC2=CCC[C@@H](C)[C@]2(C)C1.CC1=C(C)C=C2C(=C1)NC1=C(NC(=O)NC1=O)N2C[C@H](O)[C@H](O)[C@H](O)COP(=O)([O-])[O-].CC1=C(C)C=C2C(=C1)NC1=C(NC(=O)NC1=O)N2C[C@H](O)[C@H](O)[C@H](O)COP(=O)([O-])[O-].O=O.O=O>>C=C(C)[C@@H]1CCC2=CC(=O)C[C@@H](C)[C@]2(C)C1.CC1=C(C)C=C2C(=C1)/N=C1/C(=O)[N-]C(=O)N=C1N2C[C@H](O)[C@H](O)[C@H](O)COP(=O)([O-])[O-].CC1=C(C)C=C2C(=C1)/N=C1/C(=O)[N-]C(=O)N=C1N2C[C@H](O)[C@H](O)[C@H](O)COP(=O)([O-])[O-].[H]O[H].[H]O[H].[H]O[H].[H+].[H+]
Status: approved, chemically balanced.
Cross-references: MetaCyc RXN-19789
Comment: Multistep reaction: RHEA:57664 and RHEA:57668

Literature: PMID:17715131
